2-Chloro-4-hydroxy-6-amino-1,3,5-triazine (cpd05640) in ModelSEED biochemistry

formula C3H2ClN4O, charge -1, mass 146.0; SMILES Nc1nc(=O)nc(Cl)[n-]1; InChIKey GHCVXTFBVDVFGE-UHFFFAOYSA-M

KEGG C08735

Consumed in:
- NH3 + 2-Chloro-4-hydroxy-6-amino-1,3,5-triazine => H2O + Deisopropyldeethylatrazine (rxn03855)
- H2O + 2-Chloro-4-hydroxy-6-amino-1,3,5-triazine <=> Ammelide (rxn04775, EC 3.5.99.3)
- H2O + 2-Chloro-4-hydroxy-6-amino-1,3,5-triazine <=> Cl- + Ammelide (rxn07177, EC 3.5.99.3)